RHEA:12961: butyrate--acetoacetate CoA-transferase

Enzyme classification: EC 2.8.3.9, butyrate--acetoacetate CoA-transferase
Equation: acetoacetate + butanoyl-CoA = acetoacetyl-CoA + butanoate
Left side:
- acetoacetate: CHEBI:13705; formula C4H5O3, charge -1; SMILES CC(=O)CC(=O)[O-]
- butanoyl-CoA [butyryl-CoA(4−)]: CHEBI:57371; formula C25H38N7O17P3S, charge -4; SMILES CCCC(=O)SCCNC(=O)CCNC(=O)[C@H](O)C(C)(C)COP(=O)([O-])OP(=O)([O-])OC[C@H]1O[C@@H](n2cnc3c(N)ncnc32)[C@H](O)[C@@H]1OP(=O)([O-])[O-]
Right side:
- acetoacetyl-CoA [acetoacetyl-CoA(4−)]: CHEBI:57286; formula C25H36N7O18P3S, charge -4; SMILES CC(=O)CC(=O)SCCNC(=O)CCNC(=O)[C@H](O)C(C)(C)COP(=O)([O-])OP(=O)([O-])OC[C@H]1O[C@@H](n2cnc3c(N)ncnc32)[C@H](O)[C@@H]1OP(=O)([O-])[O-]
- butanoate [butyrate]: CHEBI:17968; formula C4H7O2, charge -1; SMILES CCCC(=O)[O-]
Reaction SMILES (left to right): CC(=O)CC(=O)[O-].CCCC(=O)SCCNC(=O)CCNC(=O)[C@H](O)C(C)(C)COP(=O)([O-])OP(=O)([O-])OC[C@H]1O[C@@H](N2C=NC3=C2N=CN=C3N)[C@H](O)[C@@H]1OP(=O)([O-])[O-]>>CC(=O)CC(=O)SCCNC(=O)CCNC(=O)[C@H](O)C(C)(C)COP(=O)([O-])OP(=O)([O-])OC[C@H]1O[C@@H](N2C=NC3=C2N=CN=C3N)[C@H](O)[C@@H]1OP(=O)([O-])[O-].CCCC(=O)[O-]
Status: approved, chemically balanced.
Gene Ontology function: GO:0047371 butyrate-acetoacetate CoA-transferase activity
Cross-references: MetaCyc 2.8.3.9-RXN; KEGG R01365

Enzymes curated in Swiss-Prot (4 proteins, 2 organisms):
- Clostridium acetobutylicum (strain ATCC 824 / DSM 792 / JCM 1419 / IAM 19013 / LMG 5710 / NBRC 13948 / NRRL B-527 / VKM B-1787 / 2291 / W): ctfB, Acetoacetyl-CoA:acetate/butyrate CoA-transferase beta subunit (P23673; physiological direction right-to-left; experimental; PMID:2383002, PMID:2719476); ctfA, Acetoacetyl-CoA:acetate/butyrate CoA transferase alpha subunit (P33752; physiological direction right-to-left; experimental; PMID:2383002, PMID:2719476)
- Escherichia coli (strain K12): atoD, Acetate CoA-transferase subunit alpha (P76458; experimental; PMID:1103739); atoA, Acetate CoA-transferase subunit beta (P76459; experimental; PMID:1103739)

Literature: PMID:624727, PMID:2383002
